Ro 31-8425
Rattus norvegicus, Comparative Toxicogenomics Database, MeSH C071924

Interactions in context:
- Ro 31-8425 inhibits the reaction [4-O-methyl-12-O-tetradecanoylphorbol 13-acetate affects the reaction [CACNA1E protein results in increased transport of Barium]] (PMID 12663092)
- Ro 31-8425 inhibits the reaction [Methacholine Chloride affects the reaction [CACNA1E protein results in increased transport of Barium]] (PMID 12663092)
- Ro 31-8425 inhibits the reaction [Capsaicin results in increased phosphorylation of CREB1 protein] (PMID 15385614)
- N-(2-(4-bromocinnamylamino)ethyl)-5-isoquinolinesulfonamide promotes the reaction [Ro 31-8425 inhibits the reaction [Capsaicin results in increased phosphorylation of MAPK3 protein]] (PMID 15385614)
- Ro 31-8425 inhibits the reaction [Capsaicin results in increased phosphorylation of MAPK3 protein] (PMID 15385614)
- Ro 31-8425 promotes the reaction [N-(2-(4-bromocinnamylamino)ethyl)-5-isoquinolinesulfonamide inhibits the reaction [Capsaicin results in increased phosphorylation of MAPK3 protein]] (PMID 15385614)
